# USA300HOU_0709 regulon

Organism: Staphylococcus aureus subsp. aureus USA300_TCH1516
Source: Abasy Atlas

Targets (90):
- USA300HOU_1350, response regulator
- USA300HOU_0622, staphylococcal accessory regulator A
- Sauraur_010100013603, transcriptional regulator TcaR
- Sauraur_010100013918, possible staphylococcal accessory protein X
- Sauraur_010100004132, alpha-hemolysin
- Sauraur_010100010256, transcriptional regulator, MarR family protein
- norB (USA300HOU_1373), major facilitator transporter
- Sauraur_010100010521, hypothetical protein
- Sauraur_010100007298, response regulator
- Sauraur_010100009966, capsular polysaccharide biosynthesis protein Cap5C
- Sauraur_010100001519, micrococcal nuclease A
- USA300HOU_0123, staphylococcal accessory regulator H1
- USA300HOU_1349, sensor histidine kinase
- lrgB (USA300HOU_0274), antiholin-like protein LrgB
- lrgA (USA300HOU_0273), murein hydrolase regulator LrgA
- Sauraur_010100003622, cell-wall hydrolase lytN
- USA300HOU_2339, transcriptional regulator TcaR
- USA300HOU_2034, accessory gene regulator protein C
- USA300HOU_2035, accessory gene regulator protein A
- USA300HOU_2033, accessory gene regulator protein D
- Sauraur_010100010926, MFS family major facilitator transporter
- Sauraur_010100005257, possible bifunctional GntR family transcriptional regulator/aminotransferase
- USA300HOU_2634, ornithine carbamoyltransferase
- USA300HOU_2635, arginine deiminase
- USA300HOU_2637, zinc metalloproteinase aureolysin
- Sauraur_010100009981, capsular polysaccharide biosynthesis protein CapE
- Sauraur_010100009986, capsular polysaccharide biosynthesis protein Cap5F
- splC (USA300HOU_1804), serine protease SplC
- USA300HOU_1268, thermonuclease
- splB (USA300HOU_1805), serine protease SplB
- splD (USA300HOU_1803), serine protease SplD
- Sauraur_010100004482, accessory gene regulator protein B
- stsP-stpH, S01 family glutamyl endopeptidase
- USA300HOU_0167, capsular polysaccharide biosynthesis protein Cap5E
- Sauraur_010100009991, capsular polysaccharide biosynthesis protein Cap5G
- USA300HOU_0165, capsular polysaccharide biosynthesis protein Cap5C
- splE (USA300HOU_1802), serine protease SplE
- Sauraur_010100000164, hypothetical protein
- splF (USA300HOU_1801), serine protease SplF
- USA300HOU_0168, capsular polysaccharide biosynthesis protein Cap5F
- Sauraur_010100006081, M23 family lysostaphin
- scdA (USA300HOU_0270), cell wall biosynthesis protein ScdA
- USA300HOU_0289, peptidoglycan hydrolase
- Sauraur_010100008755, MFS family major facilitator transporter
- Sauraur_010100009340, S1B family serine protease SplC
- USA300HOU_0689, hypothetical protein
- USA300HOU_nc0020
- USA300HOU_0115, major facilitator transporter
- USA300HOU_0119, transcription regulator GntR
- USA300HOU_0175, capsular polysaccharide biosynthesis protein Cap5M
- USA300HOU_0174, capsular polysaccharide biosynthesis protein Cap5L
- USA300HOU_0177, capsular polysaccharide biosynthesis protein Cap5O
- USA300HOU_0176, capsular polysaccharide biosynthesis protein Cap5N
- USA300HOU_0709, MarR family transcriptional regulator
- USA300HOU_0178, capsular polysaccharide biosynthesis protein Cap5P
- USA300HOU_0663, ABC transporter ATP-binding protein
- Sauraur_010100004467, accessory gene regulator protein A
- Sauraur_010100006416, capsular polysaccharide biosynthesis protein Cap5L
- USA300HOU_1178, C51 family D-Ala-D-Gly carboxypeptidase
- Sauraur_010100000069, UDP-glucose 4-epimerase
- agrB (USA300HOU_2032), accessory gene regulator protein B
- USA300HOU_0140, UDP-glucose 4-epimerase
- USA300HOU_0718, major facilitator transporter
- Sauraur_010100009335, peptidase S1 and S6 chymotrypsin/Hap
- USA300HOU_1099, alpha-hemolysin
- Sauraur_010100004477, accessory gene regulator protein D
- Sauraur_010100004472, accessory gene regulator protein C
- Sauraur_010100007303, sensor histidine kinase
- Sauraur_010100006426, capsular polysaccharide biosynthesis protein Cap5N
- USA300HOU_2248, hypothetical protein
- Sauraur_010100012414, murein hydrolase regulator LrgA
- Sauraur_010100006421, capsular polysaccharide biosynthesis protein Cap5M
- USA300HOU_0272, response regulator LytR
- USA300HOU_0271, sensor histidine kinase LytS
- Sauraur_010100012419, murein hydrolase regulator LrgB
- USA300HOU_1818, leukotoxin LukE
- Sauraur_010100012399, cell division and morphogenesis protein ScdA
- USA300HOU_1817, leukotoxin LukD
- Sauraur_010100006431, capsular polysaccharide biosynthesis protein Cap5O
- Sauraur_010100012404, sensor histidine kinase LytS
- Sauraur_010100006436, capsular polysaccharide biosynthesis protein Cap5P
- Sauraur_010100012409, response regulator LytR
- Sauraur_010100008800, possible MarR family transcriptional regulator
- Sauraur_010100009255, leukotoxin LukE
- USA300HOU_0996, glutamyl endopeptidase
- Sauraur_010100014695, M04 family aureolysin
- Sauraur_010100009956, capsular polysaccharide biosynthesis protein Cap5A
- USA300HOU_0163, capsular polysaccharide biosynthesis protein Cap5A
- Sauraur_010100005232, hypothetical protein
- Sauraur_010100013788, ABC superfamily ATP binding cassette transporter, ABC protein
